Reaction: FMN-N5-oxide + NADH <=> FMN + H2O + NAD+ + H+
KEGG reaction R12539

Equation
FMN-N5-oxide + NADH <=> FMN + H2O + NAD+ + H+

Compounds
* H2O (C00001, H2O)
* NAD+ (C00003, C21H28N7O14P2)
* NADH (C00004, C21H29N7O14P2)
* FMN (C00061, C17H21N4O9P)
* H+ (C00080, H)
* FMN-N5-oxide (C22238, C17H21N4O10P)

Enzymes
* dibenzothiophene sulfone monooxygenase (EC 1.14.14.22)
* pyrimidine oxygenase (EC 1.14.99.46)

Comment
* Reaction class
* RC03554  C00061_C22238
